# PTEN, phosphatase and tensin homolog (Macaca mulatta)

Lipid-related gene in the LIPID MAPS Proteome Database (LMP014722). Gene ID 705121. UniProt F6VBA7.

Map Location: chromosome:9
KEGG pathways: Endometrial cancer; Focal adhesion; FoxO signaling pathway; Glioma; Hepatitis B; Inositol phosphate metabolism; Melanoma; MicroRNAs in cancer; PI3K-Akt signaling pathway; Pathways in cancer; Phosphatidylinositol signaling system; Prostate cancer; Small cell lung cancer; Tight junction; mTOR signaling pathway; p53 signaling pathway
GO function: inositol-1,3,4,5-tetrakisphosphate 3-phosphatase activity (IEA); magnesium ion binding (IEA); phosphatidylinositol-3,4,5-trisphosphate 3-phosphatase activity (IEA); phosphatidylinositol-3,4-bisphosphate 3-phosphatase activity (IEA); phosphatidylinositol-3-phosphatase activity (IEA); protein serine/threonine phosphatase activity (IEA); protein tyrosine phosphatase activity (IEA); protein tyrosine/serine/threonine phosphatase activity (IEA)
GO process: activation of mitotic anaphase-promoting complex activity (IEA); angiogenesis (IEA); canonical Wnt signaling pathway (IEA); cardiac muscle tissue development (IEA); central nervous system myelin maintenance (IEA); central nervous system neuron axonogenesis (IEA); dendritic spine morphogenesis (IEA); dentate gyrus development (IEA); endothelial cell migration (IEA); forebrain morphogenesis (IEA); inositol phosphate dephosphorylation (IEA); learning or memory (IEA); locomotor rhythm (IEA); long-term synaptic potentiation (IEA); male mating behavior (IEA); maternal behavior (IEA); multicellular organismal response to stress (IEA); negative regulation of G1/S transition of mitotic cell cycle (IEA); negative regulation of apoptotic process (IEA); negative regulation of axonogenesis (IEA); negative regulation of cell aging (IEA); negative regulation of cell migration (IEA); negative regulation of cell size (IEA); negative regulation of cyclin-dependent protein serine/threonine kinase activity involved in G1/S transition of mitotic cell cycle (IEA); negative regulation of dendritic spine morphogenesis (IEA); negative regulation of epithelial cell proliferation (IEA); negative regulation of excitatory postsynaptic membrane potential (IEA); negative regulation of focal adhesion assembly (IEA); negative regulation of myelination (IEA); negative regulation of organ growth (IEA); negative regulation of protein kinase B signaling (IEA); negative regulation of ribosome biogenesis (IEA); negative regulation of synaptic vesicle clustering (IEA); neuron-neuron synaptic transmission (IEA); phosphatidylinositol dephosphorylation (IEA); positive regulation of apoptotic signaling pathway (IEA); positive regulation of cell proliferation (IEA); positive regulation of excitatory postsynaptic membrane potential (IEA); positive regulation of protein ubiquitination involved in ubiquitin-dependent protein catabolic process (IEA); positive regulation of sequence-specific DNA binding transcription factor activity (IEA); postsynaptic density assembly (IEA); prepulse inhibition (IEA); presynaptic membrane assembly (IEA); prostate gland growth (IEA); protein kinase B signaling (IEA); protein stabilization (IEA); regulation of B cell apoptotic process (IEA); regulation of myeloid cell apoptotic process (IEA); rhythmic synaptic transmission (IEA); social behavior (IEA); synapse maturation (IEA)
GO component: Schmidt-Lanterman incisure (IEA); cytoplasm (IEA); cytoplasmic side of plasma membrane (IEA); myelin sheath adaxonal region (IEA); neuron projection (IEA); nucleus (IEA)
Domains: Bifunctional phosphatidylinositol trisphosphate phosphatase/dual specificity phosphatase PTEN; C2 domain; Dual specificity phosphatase, catalytic domain; Protein-tyrosine phosphatase, active site; Protein-tyrosine phosphatase-like; Tensin phosphatase, C2 domain; Tensin phosphatase, lipid phosphatase domain